Pfas (MGI:MGI:2684864)
Organism: Mus musculus
Type: Gene Ontology causal activity model

Annotated activities:
- Pfas acts causally upstream of or within anterior head development [mutant phenotype: PMID 26234751]